An enzyme

Reaction
alpha-D-ribose 1-methylphosphonate 5-triphosphate + H2O = alpha-D-ribose 1-methylphosphonate 5-phosphate + diphosphate

Reactions in KEGG
alpha-D-Ribose 1-methylphosphonate 5-triphosphate + H2O <=> alpha-D-Ribose 1-methylphosphonate 5-phosphate + Diphosphate (R10186)

Substrates
alpha-D-ribose 1-methylphosphonate 5-triphosphate; H2O

Products
alpha-D-ribose 1-methylphosphonate 5-phosphate; diphosphate

Pathways
Phosphonate and phosphinate metabolism (map00440)
Metabolic pathways (map01100)

Name of this enzyme: alpha-D-ribose 1-methylphosphonate 5-triphosphate diphosphatase
EC 3.6.1.63
Class: Hydrolases > Acting on acid anhydrides > In phosphorus-containing anhydrides
Systematic name: alpha-D-ribose-1-methylphosphonate-5-triphosphate diphosphohydrolase
Also called: phnM (gene name)

Comment
Isolated from the bacterium Escherichia coli.

Orthologs
alpha-D-ribose 1-methylphosphonate 5-triphosphate diphosphatase (phnM, K06162): E. coli phnM

History
EC 3.6.1.63 created 2012

References
Kamat SS et al. Intermediates in the transformation of phosphonates to phosphate by bacteria. Nature 480:570-3 (2011) PMID:22089136
